YWHAE (Homo sapiens): relations recorded in PhosphoSitePlus

YWHAE has its phosphorylation controlled by PLK2 [PMID 20815410, 21983960, 22828320, 25814448]; PLK3 [PMID 20815410, 21983960, 22828320, 25814448].